A KEGG ortholog group

Functional classification
  KEGG Orthology (KO) > Not Included in Pathway or Brite > Unclassified: genetic information processing > Viral proteins

This ortholog is Drexlerviridae exonuclease VIII.
KEGG ortholog K27425
